Ga2-Cer (cpd21634) in ModelSEED biochemistry

KEGG G00497

Formed in:
- UDP-galactose + Cerebroside <=> UDP + Ga2-Cer (rxn39664)
Consumed in:
- H2O + Ga2-Cer <=> Galactose + Cerebroside (rxn39604)
- 3-phosphoadenylylsulfate + Ga2-Cer <=> Adenosine 3-5-bisphosphate + (Gal)2(S)1(Cer)1 (rxn39610)